MNXR158375: Beta-N-Acetylhexosaminidase

Reaction: Globoside (homo sapiens) (MNXM1104520) + H2O (WATER) = N-acetyl-D-galactosamine (MNXM1105933) + Trihexosyl ceramide (homo sapiens) (MNXM91318)
Not balanced or not checked.
Compounds:
- Globoside (homo sapiens) (MNXM1104520; biggM:gbside_hs), C45H79N2O23*, charge 0, SMILES [*]C(=O)N[C@@H](CO[C@@H]1O[C@H](CO)[C@@H](O[C@@H]2O[C@H](CO)[C@H](O[C@H]3O[C@H](CO)[C@H](O)[C@H](O[C@@H]4O[C@H](CO)[C@H](O)[C@H](O)[C@H]4NC(C)=O)[C@H]3O)[C@H](O)[C@H]2O)[C@H](O)[C@H]1O)[C@H](O)/C=C/CCCCCCCCCCCCC
- H2O (WATER; mnx:WATER), H2O, charge 0, SMILES [H]O[H]
- N-acetyl-D-galactosamine (MNXM1105933; chebi:28037), C8H15NO6, charge 0, SMILES CC(=O)N[C@H]1C(O)O[C@H](CO)[C@H](O)[C@@H]1O
- Trihexosyl ceramide (homo sapiens) (MNXM91318; biggM:thcrm_hs), C37H66NO18*, charge 0, SMILES [*]C(=O)N[C@@H](CO[C@@H]1O[C@H](CO)[C@@H](O[C@@H]2O[C@H](CO)[C@H](O[C@H]3O[C@H](CO)[C@H](O)[C@H](O)[C@H]3O)[C@H](O)[C@H]2O)[C@H](O)[C@H]1O)[C@H](O)C=CCCCCCCCCCCCCC

The same reaction in each source database:
- BiGG HMR_0807 (Beta-N-Acetylhexosaminidase): N-Acetyl-D-galactosamine + Trihexosyl ceramide (homo sapiens) = H2O H2O + Globoside (homo sapiens)
- BiGG HMR_0808 (Beta-N-Acetylhexosaminidase): N-Acetyl-D-galactosamine + Trihexosyl ceramide (homo sapiens) = Globoside (homo sapiens) + H2O H2O
